Pathway: malonyl-CoA biosynthesis
Organism: Streptococcus pyogenes serotype M1

Class: Lipid metabolism

Sub-pathway: malonyl-CoA from acetyl-CoA
Step 1 of 1: Acetyl-coenzyme A carboxylase carboxyl transferase subunit beta, gene accD (SPy_1744), UniProt Q99YE0, EC 2.1.3.15
  N(6)-carboxybiotinyl-L-lysyl-[protein] + acetyl-CoA = N(6)-biotinyl-L-lysyl-[protein] + malonyl-CoA [RHEA:54728]
  Cofactors: Zn(2+)
  Location: Cytoplasm
  Function: Component of the acetyl coenzyme A carboxylase (ACC) complex. Biotin carboxylase (BC) catalyzes the carboxylation of biotin on its carrier protein (BCCP) and then the CO(2) group is transferred by the transcarboxylase to acetyl-CoA to form malonyl-CoA.
  Evidence for the pathway: by sequence model
